A drug

Properties:
* Formula: C11H17N
* Exact mass: 163.1361
* Mol weight: 163.26

Efficacy:
* Antihypotensive, Vasoconstrictor

Interactions:
* Drug interaction

Class:
* Cardiovascular agent
* DG01703  Cardiotonic
* DG01702  Phenethylamine cardiotonic

Name of this drug: Mephentermine (INN)
KEGG drug D08180

Classification:
* Anatomical Therapeutic Chemical (ATC) classification > C CARDIOVASCULAR SYSTEM > C01 CARDIAC THERAPY > C01C CARDIAC STIMULANTS EXCL. CARDIAC GLYCOSIDES > C01CA Adrenergic and dopaminergic agents > C01CA11 Mephentermine
* Drug groups > Cardiovascular agent > DG01703  Cardiotonic > DG01702  Phenethylamine cardiotonic > DG00220  Mephentermine

Comment:
* Phenethylamine derivative
* Same as: C07889
* ATC code: C01CA11
* Chemical structure group: DG00220

Cross-references:
* CAS: 100-92-5
* PubChem: 96024870
* LigandBox: D08180
* NIKKAJI: J4.989A
